Decreased, Retinoic Acid Receptor Activation leads to Disrupted, initiation of meiosis of oogonia in the ovary
Key event relationship 3777, AOP-Wiki
Upstream event: Decreased, Retinoic Acid Receptor Activation
Downstream event: Disrupted, initiation of meiosis of oogonia in the ovary

Part of:
- Decreased ALDH1A (RALDH) activity leading to decreased fertility via disrupted meiotic initiation of fetal oogonia (AOP 398)